CTP biosynthesis via de novo pathway in Pseudomonas putida (strain ATCC 700007 / DSM 6899 / JCM 31910 / BCRC 17059 / LMG 24140 / F1)

Class: Pyrimidine metabolism

Sub-pathway: UDP from UMP (UMPK route)
Step 1 of 1: Uridylate kinase, gene pyrH (Pput_4184), UniProt A5W848, EC 2.7.4.22
  UMP + ATP = UDP + ADP [RHEA:24400]
  Regulation: Inhibited by UTP.
  Location: Cytoplasm
  Function: Catalyzes the reversible phosphorylation of UMP to UDP.
  Evidence for the pathway: by sequence model

Sub-pathway: CTP from UDP
Step 2 of 2: CTP synthase, gene pyrG (Pput_4167), UniProt A5W831, EC 6.3.4.2
  UTP + L-glutamine + ATP + H2O = CTP + L-glutamate + ADP + phosphate + 2 H(+) [RHEA:26426]
  L-glutamine + H2O = L-glutamate + NH4(+) [RHEA:15889]
  UTP + NH4(+) + ATP = CTP + ADP + phosphate + 2 H(+) [RHEA:16597]
  Regulation: Allosterically activated by GTP, when glutamine is the substrate; GTP has no effect on the reaction when ammonia is the substrate. The allosteric effector GTP functions by stabilizing the protein conformation that binds the tetrahedral intermediate(s) formed during glutamine hydrolysis. Inhibited by the product CTP, via allosteric rather than competitive inhibition.
  Evidence for the pathway: by sequence model
